MNXR164205: reaction in the MetaNetX namespace

Reaction: bromophene + 2 an oxidized ferredoxin [iron-sulfur] cluster + 2 H2O = 2 a reduced ferredoxin [iron-sulfur] cluster + 2 H(+) + 2 2,4-dibromophenol + O2
Mass and charge balanced.
Compounds:
- bromophene (MNXM103287; chebi:70620), C12H6Br4O2, charge 0, SMILES OC1=C(C2=C(O)C(Br)=CC(Br)=C2)C=C(Br)C=C1Br
- an oxidized ferredoxin [iron-sulfur] cluster (MNXM178; metacycM:Oxidized-ferredoxins), Fe2S2*8, charge 2, SMILES [*][*][Fe+3]1([*][*])[S-2][Fe+3]([*][*])([*][*])[S-2]1
- H2O (WATER; mnx:WATER), H2O, charge 0, SMILES [H]O[H]
- a reduced ferredoxin [iron-sulfur] cluster (MNXM169; metacycM:Reduced-ferredoxins), Fe2S2*8, charge 1, SMILES [*][*][Fe+2]1([*][*])[S-2][Fe+3]([*][*])([*][*])[S-2]1
- H(+) (MNXM1; mnx:PROTON), H, charge 1, SMILES [H+]
- 2,4-dibromophenol (MNXM34511; chebi:34238), C6H4Br2O, charge 0, SMILES OC1=C(Br)C=C(Br)C=C1
- O2 (MNXM735438; chebi:15379), O2, charge 0, SMILES O=O
EC numbers: 1.14.19.M18

The same reaction in each source database:
- MetaCyc RXN-19099: 2 2,4-dibromophenol + dioxygen + 2 a reduced ferredoxin [iron-sulfur] cluster + H+ => 3,3',5,5'-tetrabromo-2,2'-biphenyldiol + 2 H2O + 2 an oxidized ferredoxin [iron-sulfur] cluster
